Pathway: pentose phosphate pathway
Organism: Pseudomonas aeruginosa (strain LESB58)

Class: Carbohydrate degradation

Sub-pathway: D-ribose 5-phosphate from D-ribulose 5-phosphate (non-oxidative stage)
Step 1 of 1: Ribose-5-phosphate isomerase A, gene rpiA (PLES_03271), UniProt B7V2P3, EC 5.3.1.6
  aldehydo-D-ribose 5-phosphate = D-ribulose 5-phosphate [RHEA:14657]
  Evidence for the pathway: by sequence model

Sub-pathway: D-glyceraldehyde 3-phosphate and beta-D-fructose 6-phosphate from D-ribose 5-phosphate and D-xylulose 5-phosphate (non-oxidative stage)
Step 2 of 3: Transaldolase, gene tal (PLES_22761), UniProt B7UWP0, EC 2.2.1.2
  D-sedoheptulose 7-phosphate + D-glyceraldehyde 3-phosphate = D-erythrose 4-phosphate + beta-D-fructose 6-phosphate [RHEA:17053]
  Location: Cytoplasm
  Evidence for the pathway: by sequence model
